SLC24A1 (solute carrier family 24 (sodium/potassium/calcium exchanger), member 1)
Signalling relations curated in SPIKE. Organism: Homo sapiens.

- Interacts with: SLK [PMID 17474147]; ABL1 [PMID 17474147]; NCK1 [PMID 17474147]; GRB2 [PMID 17474147]; FYN [PMID 17474147]; PIK3R1 [PMID 17474147]; MTTP [PMID 17474147]